EC 1.14.13.92: phenylacetone monooxygenase (BRENDA) (part 3 of 3)

Protein in Mycobacterium tuberculosis: studied in [Fraaije 2004]
Substrates and products in Mycobacterium tuberculosis: 2-decanone + NADPH + O2 -> methyl nonanoate + octyl acetate + NADP+ + H2O [Fraaije 2004]; 2-dodecanone + NADPH + O2 -> nonyl acetate + methyl decanoate + NADP+ + H2O [Fraaije 2004]; 2-heptanone + NADPH + O2 -> pentyl acetate + NADP+ + H2O [Fraaije 2004]; 2-hexanone + NADPH + O2 -> butyl acetate + NADP+ + H2O [Fraaije 2004]; 2-octanone + NADPH + O2 -> heptyl acetate + NADP+ + H2O [Fraaije 2004]; 3-octanone + NADPH + O2 -> ethyl hexanoate + pentyl propanoate + NADP+ + H2O [Fraaije 2004]; 4-heptanone + NADPH + O2 -> propanyl butanoate + NADP+ + H2O [Fraaije 2004]; benzylacetone + NADPH + O2 -> ? + NADP+ + H2O [Fraaije 2004]; bicyclohept-2-en-6-one + NADPH + O2 -> 3-oxabicyclo[3.3.0]oct-6-en-2-one + NADP+ + H2O [Fraaije 2004]; ethionamide + NADPH + O2 -> ? + NADP+ + H2O [Fraaije 2004]; methyl-p-tolylsulfide + NADPH + O2 -> ? + NADP+ + H2O [Fraaije 2004]; phenylacetone + NADPH + H+ + O2 -> benzyl acetate + NADP+ + H2O [Fraaije 2004]
Cofactors in Mycobacterium tuberculosis: FAD [Fraaije 2004]; NADPH [Fraaije 2004]
Activators (+) in Mycobacterium tuberculosis: bovine serum albumin (2 mg7ml, 930% activation) [Fraaije 2004]
Inhibitors (-) in Mycobacterium tuberculosis: 3-acetyl-NADP+ (0.5 mM, 50% inhibition) [Fraaije 2004]; 3-amino-NADP+ (0.05 mM, 74% inhibition) [Fraaije 2004]
KM in Mycobacterium tuberculosis: 0.061 mM for phenylacetone (25°C, pH 8.5) [Fraaije 2004]; 0.2 mM for 2-dodecanone (25°C, pH 8.5) [Fraaije 2004]; 0.28 mM for phenylacetone (25°C, pH 8.5, in the presence of 0.006 mM bovine serum albumin) [Fraaije 2004]; 0.34 mM for Ethionamide (25°C, pH 8.5) [Fraaije 2004]; 0.52 mM for benzylacetone (25°C, pH 8.5) [Fraaije 2004]
kcat in Mycobacterium tuberculosis: 0.017 s-1 for phenylacetone (25°C, pH 8.5) [Fraaije 2004]; 0.021 s-1 for benzylacetone (25°C, pH 8.5) [Fraaije 2004]; 0.023 s-1 for 2-dodecanone (25°C, pH 8.5) [Fraaije 2004]; 0.027 s-1 for Ethionamide (25°C, pH 8.5) [Fraaije 2004]; 0.26 s-1 for phenylacetone (25°C, pH 8.5, in the presence of 0.006 mM bovine serum albumin) [Fraaije 2004]
Localisation in Mycobacterium tuberculosis: membrane (associated) [Fraaije 2004]
Cloning in Mycobacterium tuberculosis: expression in Escherichia coli [Fraaije 2004]
Purification in Mycobacterium tuberculosis: Q-Sepharose, hydroxyapatite, Superdex 200 [Fraaije 2004]
Names used in Mycobacterium tuberculosis: EtaA [Fraaije 2004]

Protein in Pseudomonas putida: BVMO gene [Rehdorf 2007]
Natural substrates and products in Pseudomonas putida: 2-decanone + NADPH + O2 -> ? + NADP+ + H2O [Rehdorf 2007]; 2-dodecanone + NADPH + O2 -> ? + NADP+ + H2O [Rehdorf 2007]; 2-nonanone + NADPH + O2 -> ? + NADP+ + H2O [Rehdorf 2007]; 2-undecanone + NADPH + O2 -> ? + NADP+ + H2O [Rehdorf 2007]; 3-decanone + NADPH + O2 -> ? + NADP+ + H2O [Rehdorf 2007]; 4-decanone + NADPH + O2 -> ? + NADP+ + H2O [Rehdorf 2007]; substrate specificity and reaction mechanism, the enzyme shows high specificity towards short-chain aliphatic ketones, some open-chain ketones are converted to the alkylacetates, while for others formation of the ester products with oxygen on the other side of the keto group can also be detected yielding the corresponding methyl or ethyl esters, overview [Rehdorf 2007]
Substrates and products in Pseudomonas putida: 4-decanone + NADPH + O2 -> ? + NADP+ + H2O (best substrate) [Rehdorf 2007]; the enzyme shows high specificity towards short-chain aliphatic ketones, some open-chain ketones are converted to the alkylacetates, while for others formation of the ester products with oxygen on the other side of the keto group can also be detected yielding the corresponding methyl or ethyl esters, overview, no activity with 2-octanone and 2-tridecanone [Rehdorf 2007]
Cofactors in Pseudomonas putida: NADPH [Rehdorf 2007]
pH optimum in Pseudomonas putida: 7.5 (assay at) [Rehdorf 2007]
Temperature optimum in Pseudomonas putida: 20-30 °C (biotransformation assay) [Rehdorf 2007]; 25 °C (assay at) [Rehdorf 2007]
Cloning in Pseudomonas putida: BVMO gene, functional expression in Escherichia coli strains JM109 and BL21(DE3) as soluble protein [Rehdorf 2007]
Names used in Pseudomonas putida: Baeyer-Villiger monooxygenase [Rehdorf 2007]; BVMO [Rehdorf 2007]; the enzyme belongs to the Baeyer-Villiger monooxygenases [Rehdorf 2007]

Protein in Pseudomonas fluorescens: studied in [Rioz-Martinez 2009]
Substrates and products in Pseudomonas fluorescens: 1-bromo-indanone + NADPH + O2 -> 6-bromoisochroman-1-one + NADP+ + H2O (substrate was only accepted by phenylacetone monooxygenase of Pseudomonas fluorescens but not of Thermobifida fusca, reaction was performed in presence of 10 U glucose-6-phosphate dehydrogenase and glucose-6-phosphate to recover NADPH) [Rioz-Martinez 2009]; 1-indanone + NADPH + H+ + O2 -> 3,4-dihydrocoumarin + NADP+ + H2O (substrate was only accepted by phenylacetone monooxygenase of Pseudomonas fluorescens but not of Thermobifida fusca, reaction was performed in presence of 10 U glucose-6-phosphate dehydrogenase and glucose-6-phosphate to recover NADPH) [Rioz-Martinez 2009]; 1-tetralone + NADPH + O2 -> 4,5-dihydro-1-benzoxepin-2(3H)-one + NADP+ + H2O (substrate was accepted by phenylacetone monooxygenase of Pseudomonas fluorescens but not of Thermobifida fusca, reaction was performed in presence of 10 U glucose-6-phosphate dehydrogenase and glucose-6-phosphate to recover NADPH) [Rioz-Martinez 2009]; 6-methoxy-1-indanone + NADPH + O2 -> ? + NADP+ + H2O (substrate was only accepted by phenylacetone monooxygenase of Pseudomonas fluorescens but not of Thermobifida fusca, reaction was performed in presence of 10 U glucose-6-phosphate dehydrogenase and glucose-6-phosphate to recover NADPH) [Rioz-Martinez 2009]; benzocyclobutanone + NADPH + O2 -> 2-coumaranone + NADP+ + H2O (reaction was performed in presence of 10 U glucose-6-phosphate dehydrogenase and glucose-6-phosphate to recover NADPH) [Rioz-Martinez 2009]; phenylacetone + NADPH + O2 -> benzyl acetate + NADP+ + H2O (reaction was performed in presence of 10 U glucose-6-phosphate dehydrogenase and glucose-6-phosphate to recover NADPH) [Rioz-Martinez 2009]
Activators (+) in Pseudomonas fluorescens: hexane (enzyme activity is highest at concentrations of hexane between 5% and 30%) [Rioz-Martinez 2009]
Inhibitors (-) in Pseudomonas fluorescens: hexane (enzyme activity is markedly reduced at concentrations of hexane below 5% and over 30%) [Rioz-Martinez 2009]
pH optimum in Pseudomonas fluorescens: 9 (enzyme activity is highest from pH 9 to pH 10.5) [Rioz-Martinez 2009]
Cloning in Pseudomonas fluorescens: overexpressed via plasmid in Escherichia coli [Rioz-Martinez 2009]
Names used in Pseudomonas fluorescens: 4-hydroxyacetophenone monooxygenase [Rioz-Martinez 2009]; HAPMO [Rioz-Martinez 2009]

Protein in Pseudomonas putida KT 2240: BVMO gene [Rehdorf 2007]
Natural substrates and products in Pseudomonas putida KT 2240: 2-decanone + NADPH + O2 -> ? + NADP+ + H2O [Rehdorf 2007]; 2-dodecanone + NADPH + O2 -> ? + NADP+ + H2O [Rehdorf 2007]; 2-nonanone + NADPH + O2 -> ? + NADP+ + H2O [Rehdorf 2007]; substrate specificity and reaction mechanism, the enzyme shows high specificity towards short-chain aliphatic ketones, some open-chain ketones are converted to the alkylacetates, while for others formation of the ester products with oxygen on the other side of the keto group can also be detected yielding the corresponding methyl or ethyl esters, overview [Rehdorf 2007]
Substrates and products in Pseudomonas putida KT 2240: the enzyme shows high specificity towards short-chain aliphatic ketones, some open-chain ketones are converted to the alkylacetates, while for others formation of the ester products with oxygen on the other side of the keto group can also be detected yielding the corresponding methyl or ethyl esters, overview, no activity with 2-octanone and 2-tridecanone [Rehdorf 2007]

References:
[Fraaije 2004] Fraaije, M.W.; Kamerbeek, N.M.; Heidekamp, A.J.; Fortin, R.; Janssen, D.B. The prodrug activator EtaA from Mycobacterium tuberculosis is a Baeyer-Villiger monooxygenase (2004), J. Biol. Chem., 279, 3354-3360.
[Rehdorf 2007] Rehdorf, J.; Kirschner, A.; Bornscheuer, U.T. Cloning, expression and characterization of a Baeyer-Villiger monooxygenase from Pseudomonas putida KT2440 (2007), Biotechnol. Lett., 29, 1393-1398.
[Rioz-Martinez 2009] Rioz-Martinez, A.; De Gonzal, D.G.; Torres Pazmino, D.; Fraaije, M.; Gotor, V. Enzymatic Baeyer-Villiger oxidation of benzo-fused ketones: Formation of regiocomplementary lactones (2009), Eur. J. Org. Chem., 2009, 2526-2532.